# Traf2
Organism: Mus musculus
Protein name: TNF receptor-associated factor 2

Ligands in cell-cell communication lists:
Tnfsf4 (Tumor necrosis factor ligand superfamily member 4): listed by Baccin 2020, Cain 2020, CellTalkDB, LIANA mouse consensus, NicheNet v1, OmniPath ligrecextra, Skelly 2018; predicted; Cytokine; membrane ligand; curators' verdict: not expressed; PMID 9418902, 16713569
Tnf (Tumor necrosis factor): listed by Baccin 2020, Cain 2020, LIANA mouse consensus, NicheNet v1, OmniPath ligrecextra, Skelly 2018; predicted; Cytokine; both ligand; curators' verdict: irrelevant; PMID 30561431, 27098354, 23612498, 17145710, 12887920, 25134449, 19336568, 15485837, 25911380, 21822306, 19287455, 18981220, 23955153
Tnfsf9 (Tumor necrosis factor ligand superfamily member 9): listed by Baccin 2020, Cain 2020, CellTalkDB, NicheNet v1, OmniPath ligrecextra, Skelly 2018; predicted; Cytokine; membrane ligand; curators' verdict: irrelevant; PMID 23690480, 30524423, 16713569, 9607925
Gstp1 (Glutathione S-transferase P 1): listed by Cain 2020, LIANA mouse consensus, OmniPath ligrecextra; stimulation; PMID 16636664, 25241761, 17145710, 24457959
Gstp2 (Glutathione S-transferase P 2): listed by LIANA mouse consensus, NicheNet v1, OmniPath ligrecextra; stimulation; PMID 16636664, 25241761, 17145710, 24457959
Cd40lg (CD40 ligand): listed by CellTalkDB, NicheNet v1; predicted; PMID 14568940, 10352240
Calm1 (Calmodulin-1): listed by NicheNet v1; predicted
Clec11a (C-type lectin domain family 11 member A): listed by NicheNet v1; predicted
Fadd (FAS-associated death domain protein): listed by LIANA mouse consensus
Gm3934: listed by LIANA mouse consensus
Lta (Lymphotoxin-alpha): listed by NicheNet v1; predicted
Ltb (Lymphotoxin-beta): listed by NicheNet v1; predicted
Tnfsf10 (Tumor necrosis factor ligand superfamily member 10): listed by NicheNet v1; predicted
Tnfsf11 (Tumor necrosis factor ligand superfamily member 11): listed by NicheNet v1; predicted
Tnfsf12 (Tumor necrosis factor ligand superfamily member 12): listed by NicheNet v1; predicted
Tnfsf13b (Tumor necrosis factor ligand superfamily member 13B): listed by NicheNet v1; predicted
Tnfsf14 (Tumor necrosis factor ligand superfamily member 14): listed by NicheNet v1; predicted
Wnt3 (Proto-oncogene Wnt-3): listed by NicheNet v1; predicted
Wnt3a (Protein Wnt-3a): listed by NicheNet v1; predicted